Complex: HTR2A-HTR2C complex
Species: Homo sapiens
Database: CORUM
Description: The serotonin (5-HT) 5-HT2A receptor (5-HT2AR) and 5-HT2C receptor (5-HT2CR) in the central nervous system are implicated in a range of normal behaviors (e.g., appetite, sleep) and physiological functions (e.g., endocrine secretion) while dysfunctional 5-HT2AR and/or 5-HT2CR are implicated in neuropsychiatric disorders (e.g., addiction, obesity, schizophrenia) (PMID: 30157263).
Synonyms: 5-HT2A-5-HT2C receptor complex; Serotonin 2A-2C receptor complex
Functions: G protein-coupled receptor signaling pathway; serotonin receptor signaling pathway; calcium-mediated signaling
Disease: Dysfunctional 5-HT2AR and 5-HT2CR are implicated in neuropsychiatric disorders.
Cell line: HEK293 cells
Purification: bioluminescence resonance energy transfer; proximity ligation assay
Reference: PMID 30157263

Subunits (2):
- HTR2A (5-hydroxytryptamine receptor 2A): 5-hydroxytryptamine receptor 2A
- HTR2C (5-hydroxytryptamine receptor 2C): 5-hydroxytryptamine receptor 2C
